Pyridoxal 5'-phosphate salvage in Neisseria gonorrhoeae (strain NCCP11945)

Class: Cofactor metabolism

Sub-pathway: pyridoxal 5'-phosphate from pyridoxamine 5'-phosphate
Step 1 of 1: Pyridoxine/pyridoxamine 5'-phosphate oxidase, gene pdxH (NGK_1250), UniProt B4RM90, EC 1.4.3.5
  pyridoxamine 5'-phosphate + O2 + H2O = pyridoxal 5'-phosphate + H2O2 + NH4(+) [RHEA:15817]
  pyridoxine 5'-phosphate + O2 = pyridoxal 5'-phosphate + H2O2 [RHEA:15149]
  Cofactors: FMN
  Evidence for the pathway: by sequence model

Sub-pathway: pyridoxal 5'-phosphate from pyridoxine 5'-phosphate
Step 1 of 1: Pyridoxine/pyridoxamine 5'-phosphate oxidase, gene pdxH (NGK_1250), UniProt B4RM90, EC 1.4.3.5
  pyridoxamine 5'-phosphate + O2 + H2O = pyridoxal 5'-phosphate + H2O2 + NH4(+) [RHEA:15817]
  pyridoxine 5'-phosphate + O2 = pyridoxal 5'-phosphate + H2O2 [RHEA:15149]
  Cofactors: FMN
  Evidence for the pathway: by sequence model
